MNXR191477: aromatic aldoxime N-monooxygenase

Reaction: 1-aci-nitro-2-(phenyl)ethane + glutathione = (Z)-1-(glutathione-S-yl)-2-phenylacetohydroximate + H2O
Mass and charge balanced.
Compounds:
- 1-aci-nitro-2-(phenyl)ethane (MNXM1106695; chebi:136829), C8H9NO2, charge 0, SMILES [O-][N+](O)=CCC1=CC=CC=C1
- glutathione (MNXM490899; chebi:57925), C10H16N3O6S, charge -1, SMILES [NH3+][C@@H](CCC(=O)N[C@@H](CS)C(=O)NCC(=O)[O-])C(=O)[O-]
- (Z)-1-(glutathione-S-yl)-2-phenylacetohydroximate (MNXM12636; chebi:136447), C18H23N4O7S, charge -1, SMILES [NH3+][C@@H](CCC(=O)N[C@@H](CS/C(CC1=CC=CC=C1)=N\O)C(=O)NCC(=O)[O-])C(=O)[O-]
- H2O (WATER; mnx:WATER), H2O, charge 0, SMILES [H]O[H]
EC numbers: 1.14.14.45 (aromatic aldoxime N-monooxygenase)

The same reaction in each source database:
- KEGG R11739: 1-aci-Nitro-2-phenylethane + Glutathione <=> S-[(Z)-N-Hydroxy(phenyl)acetimidoyl]-L-glutathione + H2O
- MetaCyc RXN-11420: 1-aci-nitro-2-phenylethane + glutathione => (Z)-1-(glutathion-S-yl)-N-hydroxy-2-phenylethan-1-imine + H2O
- Rhea 52200: 1-aci-nitro-2-(phenyl)ethane + glutathione = (Z)-1-(glutathione-S-yl)-2-phenylacetohydroximate + H2O
